MNXR153970: Formation of 3-Methyl-Glutaconate

Reaction: 3-methyl-(2E)-glutaconyl-CoA + H(+) + H2O = (E)-3-methylglutaconic acid + CoA
Mass and charge balanced.
Compounds:
- 3-methyl-(2E)-glutaconyl-CoA (MNXM1364678; chebi:57346), C27H37N7O19P3S, charge -5, SMILES C/C(=C\C(=O)SCCNC(=O)CCNC(=O)[C@H](O)C(C)(C)COP(=O)([O-])OP(=O)([O-])OC[C@H]1O[C@@H](N2C=NC3=C2N=CN=C3N)[C@H](O)[C@@H]1OP(=O)([O-])[O-])CC(=O)[O-]
- H(+) (MNXM1; mnx:PROTON), H, charge 1, SMILES [H+]
- H2O (WATER; mnx:WATER), H2O, charge 0, SMILES [H]O[H]
- (E)-3-methylglutaconic acid (MNXM31452; chebi:37245), C6H8O4, charge 0, SMILES C/C(=C\C(=O)O)CC(=O)O
- CoA (MNXM727276; chebi:57287), C21H32N7O16P3S, charge -4, SMILES CC(C)(COP(=O)([O-])OP(=O)([O-])OC[C@H]1O[C@@H](N2C=NC3=C2N=CN=C3N)[C@H](O)[C@@H]1OP(=O)([O-])[O-])[C@@H](O)C(=O)NCCC(=O)NCCS

The same reaction in each source database:
- BiGG 3MGLUTACc (Formation of 3-Methyl-Glutaconate): Coenzyme A + H+ + 3-Methyl-Glutaconate = H2O H2O + 3-Methylglutaconyl-CoA
- VMH 3MGLUTACc: Water + trans-3-methylglutaconyl-CoA(5-) => h + Coenzyme A + 3-Methyl-Glutaconate
